Equation: a beta-D-galactosyl-(1<->1')-N-acylsphing-4-enine + 3'-phosphoadenylyl sulfate = an N-acyl-1-beta-D-(3-O-sulfo)-galactosyl-sphing-4-enine + adenosine 3',5'-bisphosphate + H(+)
Left side:
- a beta-D-galactosyl-(1<->1')-N-acylsphing-4-enine [N-acyl-β-D-galactosylsphingosine]: CHEBI:18390; formula C25H46NO8R, charge 0; SMILES *C(=O)N[C@@H](CO[C@@H]1O[C@H](CO)[C@H](O)[C@H](O)[C@H]1O)[C@H](O)/C=C/CCCCCCCCCCCCC
- 3'-phosphoadenylyl sulfate [3'-phosphonato-5'-adenylyl sulfate(4−)]: CHEBI:58339; formula C10H11N5O13P2S, charge -4; SMILES Nc1ncnc2c1ncn2[C@@H]1O[C@H](COP(=O)([O-])OS(=O)(=O)[O-])[C@@H](OP(=O)([O-])[O-])[C@H]1O
Right side:
- an N-acyl-1-beta-D-(3-O-sulfo)-galactosyl-sphing-4-enine [β-D-galactosylceramide sulfate(1−)]: CHEBI:75956; formula C25H45NO11SR, charge -1; SMILES *C(=O)N[C@@H](CO[C@@H]1O[C@H](CO)[C@H](O)[C@H](OS(=O)(=O)[O-])[C@H]1O)[C@H](O)/C=C/CCCCCCCCCCCCC
- adenosine 3',5'-bisphosphate [adenosine 3',5'-bismonophosphate(4−)]: CHEBI:58343; formula C10H11N5O10P2, charge -4; SMILES Nc1ncnc2c1ncn2[C@@H]1O[C@H](COP(=O)([O-])[O-])[C@@H](OP(=O)([O-])[O-])[C@H]1O
- H(+) [hydron]: CHEBI:15378; formula H, charge 1; SMILES [H+]
Reaction SMILES (left to right): *C(=O)N[C@@H](CO[C@@H]1O[C@H](CO)[C@H](O)[C@H](O)[C@H]1O)[C@H](O)/C=C/CCCCCCCCCCCCC.NC1=NC=NC2=C1N=CN2[C@@H]1O[C@H](COP(=O)([O-])OS(=O)(=O)[O-])[C@@H](OP(=O)([O-])[O-])[C@H]1O>>*C(=O)N[C@@H](CO[C@@H]1O[C@H](CO)[C@H](O)[C@H](OS(=O)(=O)[O-])[C@H]1O)[C@H](O)/C=C/CCCCCCCCCCCCC.NC1=NC=NC2=C1N=CN2[C@@H]1O[C@H](COP(=O)([O-])[O-])[C@@H](OP(=O)([O-])[O-])[C@H]1O.[H+]
Status: approved, chemically balanced.
Specific form of: a beta-D-Gal-(1<->1')-ceramide + 3'-phosphoadenylyl sulfate = 1-(3-O-sulfo-beta-D-galactosyl)-ceramide + adenosine 3',5'-bisphosphate + H(+) (RHEA:43304)

Enzymes curated in Swiss-Prot (3 proteins, 3 organisms):
- Homo sapiens (Human): GAL3ST1 (Q99999; physiological direction left-to-right; experimental; PMID:8830034)
- Mus musculus (Mouse): Gal3st1 (Q9JHE4; physiological direction left-to-right; experimental; PMID:11917099)
- Bos taurus (Bovine): GAL3ST1 (A6QNK1; physiological direction left-to-right; by similarity)

Literature: PMID:8830034, PMID:2562926, PMID:5850675

Enzyme classification: EC 2.8.2.11, galactosylceramide sulfotransferase
Gene Ontology function: GO:0001733 galactosylceramide sulfotransferase activity
Cross-references: MetaCyc GALACTOSYLCERAMIDE-SULFOTRANSFERASE-RXN; KEGG R04017
Rhea entry RHEA:20613.
